dihydro-6-demethylsterigmatocystin + S-adenosyl-L-methionine = dihydrosterigmatocystin + S-adenosyl-L-homocysteine + H(+)
Rhea reaction RHEA:75075

Left side:
- dihydro-6-demethylsterigmatocystin [dihydrodemethylsterigmatocystin]: CHEBI:190744; formula C17H12O6, charge 0; SMILES O=c1c2c(O)cccc2oc2c3c(cc(O)c12)O[C@H]1OCC[C@@H]31
- S-adenosyl-L-methionine [S-adenosyl-L-methionine zwitterion]: CHEBI:59789; formula C15H23N6O5S, charge 1; SMILES C[S+](CC[C@H]([NH3+])C(=O)[O-])C[C@H]1O[C@@H](n2cnc3c(N)ncnc32)[C@H](O)[C@@H]1O
Right side:
- dihydrosterigmatocystin: CHEBI:72677; formula C18H14O6, charge 0; SMILES COc1cc2c(c3oc4cccc(O)c4c(=O)c13)[C@@H]1CCO[C@@H]1O2
- S-adenosyl-L-homocysteine [S-adenosyl-L-homocysteine zwitterion]: CHEBI:57856; formula C14H20N6O5S, charge 0; SMILES Nc1ncnc2c1ncn2[C@@H]1O[C@H](CSCC[C@H]([NH3+])C(=O)[O-])[C@@H](O)[C@H]1O
- H(+) [hydron]: CHEBI:15378; formula H, charge 1; SMILES [H+]
Reaction SMILES (left to right): [H][C@]12OCC[C@@]1([H])C1=C(/C=C(/O)C3=C1OC1=CC=CC(O)=C1C3=O)O2.C[S+](CC[C@H]([NH3+])C(=O)[O-])C[C@H]1O[C@@H](N2C=NC3=C2N=CN=C3N)[C@H](O)[C@@H]1O>>[H][C@]12OCC[C@@]1([H])C1=C(C=C(OC)C3=C1OC1=C(C3=O)C(O)=CC=C1)O2.NC1=NC=NC2=C1N=CN2[C@@H]1O[C@H](CSCC[C@H]([NH3+])C(=O)[O-])[C@@H](O)[C@H]1O.[H+]
Status: approved, chemically balanced.
Cross-references: MetaCyc RXN-9500; KEGG R10403

Literature: PMID:2802602, PMID:16349476
